A KEGG ortholog group

## Functional classification
* KEGG Orthology (KO) > Brite Hierarchies > Protein families: signaling and cellular processes > Transporters
* Transporters > Other transporters > Electrochemical potential-driven transporters

The ortholog described above: sulfate permease
KEGG ortholog K16331
Symbol: ylnA, cysP

## Genes in model organisms
* Bacillus subtilis subsp. subtilis 168: cysP

## Cross-references
* COG: COG0306
* GO: 0005315
* TC: 2.A.20.4

## References
* Aguilar-Barajas E et al. Bacterial transport of sulfate, molybdate, and related oxyanions. Biometals 24:687-707 (2011) doi:10.1007/s10534-011-9421-x
* Mansilla MC and de Mendoza D. The Bacillus subtilis cysP gene encodes a novel sulphate permease related to the inorganic phosphate transporter (Pit) family. Microbiology 146 ( Pt 4):815-21 (2000) doi:10.1099/00221287-146-4-815
